MNXR99471: Ferrochelatase

Reaction: protoporphyrin IX (MNXM1364476) + Fe(2+) (MNXM1370983) = 2 H(+) (MNXM1) + heme b (MNXM249)
Mass and charge balanced.
Compounds:
- protoporphyrin IX (MNXM1364476; chebi:57306), C34H32N4O4, charge -2, SMILES C=CC1=C(C)C2=N/C1=C\C1=C(C)C(CCC(=O)[O-])=C(/C=C3\N=C(/C=C4\N/C(=C\2)C(C=C)=C4C)C(C)=C3CCC(=O)[O-])N1
- Fe(2+) (MNXM1370983; chebi:29033), Fe, charge 2, SMILES [Fe+2]
- H(+) (MNXM1; mnx:PROTON), H, charge 1, SMILES [H+]
- heme b (MNXM249; chebi:60344), C34H30FeN4O4, charge -2, SMILES C=CC1=C(C)C2=CC3=C(C=C)C(C)=C4C=C5C(C)=C(CCC(=O)[O-])C6=[N+]5[Fe-2]5(N7C(=CC1=[N+]25)C(C)=C(CCC(=O)[O-])C7=C6)N43
EC numbers: 4.98.1.1 (protoporphyrin ferrochelatase); 4.99.1.1 (Transferred entry: 4.98.1.1)

The same reaction in each source database:
- BiGG FCLT (Ferrochelatase): 2 H+ + Protoheme C34H30FeN4O4 = Fe2+ mitochondria + Protoporphyrin
- BiGG FCLT_1 (Ferrochelatase): Protoheme C34H30FeN4O4 = Fe2+ mitochondria + Protoporphyrin
- BiGG FCLT_2 (Heme B synthesis reaction): H+ + Protoheme C34H30FeN4O4 = Fe2+ mitochondria + Protoporphyrin
- BiGG FCLT_h (Ferrochelatase): 2 H+ + Protoheme C34H30FeN4O4 = Fe2+ mitochondria + Protoporphyrin
- BiGG FCLTm (Ferrochelatase mitochondrial): 2 H+ + Protoheme C34H30FeN4O4 = Fe2+ mitochondria + Protoporphyrin
- KEGG R00310 (protoheme ferro-lyase (protoporphyrin-forming)): Protoporphyrin + Fe2+ <=> Heme + 2 H+
- MetaCyc PROTOHEMEFERROCHELAT-RXN: protoheme + 2 H+ <=> protoporphyrin IX + Fe2+
- Rhea 22584: heme b + 2 H(+) = protoporphyrin IX + Fe(2+)
- SABIO-RK 802: Fe2+ + Protoporphyrin = 2 H+ + Heme
